Relations of Homo sapiens FSD1 in Comparative Toxicogenomics Database, through Pathway Commons
Gene-to-gene relations here were derived automatically, often by joining two papers through a shared chemical. They need not mean that one gene acts on the other.

FSD1 has its expression controlled by TGFB1 [PMID 30165855].
FSD1 is affected by 17beta-estradiol [PMID 30165855]; 2-methylcholine [PMID 21179406]; 5-aza-2'-deoxycytidine [PMID 16367923]; MeIQx [PMID 20816883]; all-trans-retinoic acid [PMID 23724009]; aristolochic acid A [PMID 33212167]; azoxystrobin [PMID 33512557]; benzo[a]pyrene [PMID 27901495]; bisphenol A [PMID 31601247]; butanal [PMID 26079696]; cisplatin [PMID 27392435]; pentanal [PMID 26079696]; picoxystrobin [PMID 33512557]; rotenone [PMID 33512557]; sunitinib [PMID 31533062]; triclosan [PMID 30510588]; valproic acid [PMID 25979313, 29154799].